Reaction catalysed:
- D-gluconate = 2-dehydro-3-deoxy-D-gluconate + H2O
- D-galactonate = 2-dehydro-3-deoxy-D-galactonate + H2O
Rhea reactions: D-galactonate = 2-dehydro-3-deoxy-D-galactonate + H2O (RHEA:18649); D-gluconate = 2-dehydro-3-deoxy-D-gluconate + H2O (RHEA:21612)
Cofactors recorded on its proteins: Mg(2+) (2), Co(2+) (1), Mn(2+) (1), Ni(2+) (1)
Pathways recorded on its proteins:
- Carbohydrate acid metabolism; D-gluconate degradation (2)

Swiss-Prot proteins (2 in 2 organisms):
- Picrophilus torridus (strain ATCC 700027 / DSM 9790 / JCM 10055 / NBRC 100828 / KAW 2/3): gad (Q6L1T2)
- Saccharolobus solfataricus (strain ATCC 35092 / DSM 1617 / JCM 11322 / P2) (Sulfolobus solfataricus): gad (Q97U27)

This is EC 4.2.1.140, gluconate/galactonate dehydratase.
Other names: gluconate dehydratase
Class: Lyases (EC 4.-.-.-) > Carbon-oxygen lyases (EC 4.2.-.-) > Hydro-lyases (EC 4.2.1.-)
Comments:
- The enzyme is involved in glucose and galactose catabolism via the nonphosphorylative variant of the Entner-Doudoroff pathway in Picrophilus torridus and via the branched variant of the Entner-Doudoroff pathway in Sulfolobus solfataricus.
- In vitro it utilizes D-gluconate with 6-10 fold higher catalytic efficiency than D-galactonate. cf. EC 4.2.1.6 and EC 4.2.1.39.
